Reaction: NADH + a di-trans,poly-cis-dolichal = a di-trans,poly-cis-dolichol + NAD(+)
Not balanced or not checked.

The same reaction in each source database:
- Rhea: a di-trans,poly-cis-dolichol + NAD(+) = a di-trans,poly-cis-dolichal + NADH + H(+)

Names: polyprenol dehydrogenase [NAD(P)H]
EC numbers: 1.1.1.441 (polyprenol dehydrogenase [NAD(P)H])
Source identifiers: Rhea 80735
MetaNetX MNXR203224
